Relations of Homo sapiens MIR613 in Comparative Toxicogenomics Database, through Pathway Commons

MIR613 is affected by progesterone [PMID 22950660].